CCK and therapeutic opportunities in Ewing sarcoma
EWS/FLI1 Target Genes and Therapeutic Opportunities in Ewing Sarcoma. Florencia Cidre-Aranaz, et al. Front Oncol. 2015;5:162. PMC4507460, F5

CCK and therapeutic opportunities in Ewing sarcoma. CCK is an EWS/FLI1 target gene and its expression is elevated in Ewing sarcoma cells. Functionally, inhibition of CCK expression impairs growth and migration in Ewing sarcoma cells. It still remains to be addressed if CCK is a direct EWS/FLI1 target or not (1) and which is the exact signaling pathway that takes place once CCK binds to its receptors in the cells (2). Also it is still unknown whether CCK binds exclusively to its canonical CCKRs or if there are other receptors (3) or even if it can enter directly into the cell through some yet unknown mechanism (4). Therapeutically, it may be interesting to further test receptor antagonists other than devazepide (D) that could interfere with CCK binding to its receptors in Ewing sarcoma cells (5). Also, from a diagnosis point of view, it could be useful to test radiolabeled CCK derivatives (CCKd) to be used in imaging technologies (6). All in all, more studies are needed to define the principal components and pathways that are involved in the CCK-autocrine loop.

Text mining of the figure suggests these Homo sapiens genes: FLI1, PTK2, EWSR1, MAPK1, CCK, MAPK3
